Complex: SCAP-SREBF2 complex
Species: Cricetulus griseus
Database: CORUM
Functions: zymogen activation; fatty acid metabolic process; sterol metabolic process
Cell line: CHO cells
Purification: coimmunoprecipitation
Reference: PMID 9242699

Subunits (2):
- Scap (SREBF chaperone): Sterol regulatory element-binding protein cleavage-activating protein
- Srebf2 (sterol regulatory element binding transcription factor 2): Sterol regulatory element-binding protein 2
